Pathway figure: Signalling through K opioid receptors (KOPr) induced by dynorphin or TRK820 regulates VEGF signalling, especially VEGFR2 expression, by activating the cAMP/PKA pathway in ECs
Paper: κ Opioid receptor ligands regulate angiogenesis in development and in tumours. Kohei Yamamizu, et al. Br J Pharmacol. 2015 Jan;172(2):268-276. PMC4292944, Figure 4
Possible Homo sapiens genes, matched automatically to the figure's text: GNAT2, GNAZ, GNAO1, GNAT1, VEGFA, VEGFB, VEGFD, KDR, PRKAR1B, PRKACA, PRKAR2B, GNAI3, PGF, GNAI1, PRKAR2A, GNAI2, GNAT3, VEGFC, PRKACB, PRKAR1A, PRKACG

Caption: Signalling through κ opioid receptors (KOPr) induced by dynorphin or TRK820 regulates VEGF signalling, especially VEGFR2 expression, by activating the cAMP/PKA pathway in ECs. The balance between the expression of activators and inhibitors of angiogenesis controls angiogenesis in development and in tumours (adapted from Yamamizu et al., ).
